Reaction: PaoD + N-MobA-C-MocA <-> Enzyme-ligand complex (SABIO-RK)

Escherichia coli: molybdenum cofactor guanylyltransferase (EC 2.7.7.77), mobA (P32173), mocA (Q46810), paoD (P77183). Source: Molybdopterin dinucleotide biosynthesis in Escherichia coli: identification of amino acid residues of molybdopterin dinucleotide transferases that determine specificity for binding of guanine or cytosine nucleotides (PMID 21081498).
  N-MobA-C-MocA + PaoD => Enzyme-ligand complex